Drug group: Doxazosin
KEGG drug group DG00256

## Class
- Cardiovascular agent
- DG01466  Adrenergic receptor antagonist
- DG01465  alpha-Adrenergic receptor antagonist
- DG01457  alpha1-Adrenergic receptor antagonist
- DG01739  Peripherally-acting antiadrenergic
- DG03231  Antihypertensive

## Members
- D07874  Doxazosin (INN)
- D00608  Doxazosin mesylate (USP); Doxazosin mesilate (JP18)  <JP/US>

## Comment
- ATC code: C02CA04
